Reaction: NAD+ + Prostaglandin F2alpha <-> NADH + H+ + 15-Keto-prostaglandin F2alpha (SABIO-RK)
Pathways: Arachidonic acid metabolism
KEGG Reaction: R02683